MNXR182223: RXN-13040.c.metaexp.NADP_NADPH

Reaction: H(+) (MNXM1) + 5-dehydro-4-deoxy-D-glucuronate (MNXM729033) + NADPH (MNXM738702) = 2-dehydro-3-deoxy-D-gluconate (MNXM440) + NADP(+) (MNXM5)
Mass and charge balanced.
Compounds:
- H(+) (MNXM1; mnx:PROTON), H, charge 1, SMILES [H+]
- 5-dehydro-4-deoxy-D-glucuronate (MNXM729033; chebi:17117), C6H7O6, charge -1, SMILES O=C[C@H](O)[C@@H](O)CC(=O)C(=O)[O-]
- NADPH (MNXM738702; chebi:57783), C21H26N7O17P3, charge -4, SMILES NC(=O)C1=CN([C@@H]2O[C@H](COP(=O)([O-])OP(=O)([O-])OC[C@H]3O[C@@H](N4C=NC5=C4N=CN=C5N)[C@H](OP(=O)([O-])[O-])[C@@H]3O)[C@@H](O)[C@H]2O)C=CC1
- 2-dehydro-3-deoxy-D-gluconate (MNXM440; chebi:57990), C6H9O6, charge -1, SMILES O=C([O-])C(=O)C[C@H](O)[C@H](O)CO
- NADP(+) (MNXM5; chebi:58349), C21H25N7O17P3, charge -3, SMILES NC(=O)C1=CC=C[N+]([C@@H]2O[C@H](COP(=O)([O-])OP(=O)([O-])OC[C@H]3O[C@@H](N4C=NC5=C4N=CN=C5N)[C@H](OP(=O)([O-])[O-])[C@@H]3O)[C@@H](O)[C@H]2O)=C1

The same reaction in each source database:
- ModelSEED rxn37174 (RXN-13040.c.metaexp.NADP_NADPH): NADPH + H+ + 5-keto-4-deoxyuronate = NADP + 2-keto-3-deoxygluconate
